# CDH8
Organism: Homo sapiens
Protein name: Cadherin-8

Ligands in cell-cell communication lists:
CDH11 (Cadherin-11): listed by ConnectomeDB2025; inferred from the human pair; PMID 29742438
CDH8 (Cadherin-8): listed by ConnectomeDB2025; inferred from the human pair; PMID 29742438